MNXR167419: reaction in the MetaNetX namespace

Reaction: hexadecanoyl-CoA (MNXM1106160) + 1,2-di-(9Z-octadecenoyl)-sn-glycerol (MNXM741599) = CoA (MNXM727276) + 1,2-di-(9Z)-octadecenoyl-3-hexadecanoyl-sn-glycerol (MNXM728552)
Mass and charge balanced.
Compounds:
- hexadecanoyl-CoA (MNXM1106160; chebi:57379), C37H62N7O17P3S, charge -4, SMILES CCCCCCCCCCCCCCCC(=O)SCCNC(=O)CCNC(=O)[C@H](O)C(C)(C)COP(=O)([O-])OP(=O)([O-])OC[C@H]1O[C@@H](N2C=NC3=C2N=CN=C3N)[C@H](O)[C@@H]1OP(=O)([O-])[O-]
- 1,2-di-(9Z-octadecenoyl)-sn-glycerol (MNXM741599; chebi:52333), C39H72O5, charge 0, SMILES CCCCCCCC/C=C\CCCCCCCC(=O)OC[C@H](CO)OC(=O)CCCCCCC/C=C\CCCCCCCC
- CoA (MNXM727276; chebi:57287), C21H32N7O16P3S, charge -4, SMILES CC(C)(COP(=O)([O-])OP(=O)([O-])OC[C@H]1O[C@@H](N2C=NC3=C2N=CN=C3N)[C@H](O)[C@@H]1OP(=O)([O-])[O-])[C@@H](O)C(=O)NCCC(=O)NCCS
- 1,2-di-(9Z)-octadecenoyl-3-hexadecanoyl-sn-glycerol (MNXM728552; chebi:75583), C55H102O6, charge 0, SMILES CCCCCCCC/C=C\CCCCCCCC(=O)OC[C@H](COC(=O)CCCCCCCCCCCCCCC)OC(=O)CCCCCCC/C=C\CCCCCCCC

The same reaction in each source database:
- Rhea 38163: 1,2-di-(9Z-octadecenoyl)-sn-glycerol + hexadecanoyl-CoA = 1,2-di-(9Z)-octadecenoyl-3-hexadecanoyl-sn-glycerol + CoA
